enabled by MAM33 Scer
Organism: Saccharomyces cerevisiae S288C
Type: Gene Ontology causal activity model

Activities:
1. mitochondrial ribosome binding, enabled by MAM33 [direct assay: PMID 31053642]
   input: RML2 [PMID 31053642]; MRP7 [PMID 31053642]; MRPL10 [PMID 31053642]; MRPL27 [PMID 31053642]; MRPL32 [PMID 31053642]; MRPL49 [PMID 31053642]
   occurs in: mitochondrial matrix [PMID 9305894]
   part of: mitochondrial large ribosomal subunit assembly [PMID 31053642]

Gene products: MAM33, MRP7, MRPL10, MRPL27, MRPL32, MRPL49, RML2